Organism: Drosophila melanogaster

Receptors in cell-cell communication lists:
1. Drl-2: listed by FlyPhoneDB, FlyPhoneDB2; other; high rank; annotation
2. arr: listed by FlyPhoneDB, FlyPhoneDB2; WNT signaling pathway; high rank; annotation
3. drl (Inactive tyrosine-protein kinase Drl): listed by FlyPhoneDB, FlyPhoneDB2; other; high rank; annotation
4. fz (Frizzled): listed by FlyPhoneDB, FlyPhoneDB2; WNT signaling pathway; high rank; annotation
5. fz2 (Frizzled-2): listed by FlyPhoneDB, FlyPhoneDB2; WNT signaling pathway; high rank; annotation
6. fz3 (Frizzled-3): listed by FlyPhoneDB, FlyPhoneDB2; WNT signaling pathway; high rank; annotation
7. fz4 (Frizzled-4): listed by FlyPhoneDB, FlyPhoneDB2; WNT signaling pathway; high rank; annotation
8. ATP6AP2 (ATPase H(+)-transporting accessory protein 2): listed by FlyPhoneDB2; other; moderate rank; prediction
9. Octbeta2R (Octopamine receptor beta-2R): listed by FlyPhoneDB2; other; moderate rank; prediction
10. Ror (Tyrosine-protein kinase transmembrane receptor Ror): listed by FlyPhoneDB2; other; moderate rank; prediction
11. Vang: listed by FlyPhoneDB2; other; moderate rank; prediction

Ligand: Wnt5
Protein name: Protein Wnt-5